ModelSEED biochemistry: compounds

N6-[(2Z)-unsaturated long-chain fatty acyl]-N6-hydroxy-L-lysyl-[MbtE peptidyl-carrier protein] (cpd48840): formula C33H60N5O11PR3S, charge 1; SMILES *CCCCCCCCCC/C=C\C(=O)N(O)CCCC[C@H]([NH3+])C(=O)SCCNC(=O)CCNC(=O)[C@H](O)C(C)(C)COP(=O)([O-])OC[C@H]([NH2+]*)C(*)=O; MetaCyc N-fatty-acyl-N-hydroxy-L-lysine-MbtE; reaction: 2 NADPH + Salicyl-NRPS + L-Threonyl-Threonyl-Carrier-Proteins + a malonyl-[MbtD non-ribosomal peptide synthase] + N6-[(2Z)-unsaturated long-chain fatty acyl]-N6-hydroxy-L-lysyl-[MbtE peptidyl-carrier protein] + N6-hydroxy-L-lysyl-[MbtF peptidyl-carrier domain] <=> 2 H2O + 2 NADP + 2 ACP + a pre-mycobactin + an [MbtD non-ribosomal peptide synthase] + a holo-[MbtE peptidyl-carrier protein] + a holo-[MbtF peptidyl-carrier domain] (rxn57543)
N6-hydroxy-L-lysyl-[MbtF peptidyl-carrier domain] (cpd48841): formula C20H39N5O10PR2S, charge 1; SMILES *[NH2+][C@@H](COP(=O)([O-])OCC(C)(C)[C@@H](O)C(=O)NCCC(=O)NCCSC(=O)[C@@H]([NH3+])CCCCNO)C(*)=O; MetaCyc N-hydroxy-L-lysyl-MbtF; reaction: 2 NADPH + Salicyl-NRPS + L-Threonyl-Threonyl-Carrier-Proteins + a malonyl-[MbtD non-ribosomal peptide synthase] + N6-[(2Z)-unsaturated long-chain fatty acyl]-N6-hydroxy-L-lysyl-[MbtE peptidyl-carrier protein] + N6-hydroxy-L-lysyl-[MbtF peptidyl-carrier domain] <=> 2 H2O + 2 NADP + 2 ACP + a pre-mycobactin + an [MbtD non-ribosomal peptide synthase] + a holo-[MbtE peptidyl-carrier protein] + a holo-[MbtF peptidyl-carrier domain] (rxn57543)
Ni-[HypA hydrogenase accessory protein] (cpd48843): MetaCyc Ni-HypA; reaction: {[NiFe]-hydrogenase large subunit}-Fe(CO)(CN)2 + Ni-[HypA hydrogenase accessory protein] <=> [NiFe]-hydrogenase large subunit with unformed NiFe(CO)(CN)2 cofactor + a HypA hydrogenase accessory protein (rxn58213)
Ni-[HypB hydrogenase accessory protein] (cpd48846): MetaCyc Ni_HypB; reaction: a HypA hydrogenase accessory protein + Ni-[HypB hydrogenase accessory protein] <=> a HypB hydrogenase accessory protein (rxn58358)
a (2E,5Z,7S,8E,13E,15S,17R,18R)-7,15,17,18-tetrahydroxy-5,13-bis(2-methoxy-2-oxoethylidene)-10,10-dimethyl-11-oxononadeca-2,8-dienoyl-[BryC PKS] (cpd48847): formula C41H64N3O18PR2S, charge 0; SMILES *[NH2+][C@@H](COP(=O)([O-])OCC(C)(C)[C@@H](O)C(=O)NCCC(=O)NCCSC(=O)/C=C/C/C(=C/C(=O)OC)C[C@H](O)/C=C/C(C)(C)C(=O)C/C(=C/C(=O)OC)C[C@H](O)C[C@@H](O)[C@@H](C)O)C(*)=O; MetaCyc Nonadeca-Dienoyl-BryC-PKS; reaction: 2 S-Adenosyl-L-methionine + a malonyl-[BryP acyl-carrier protein] + a (2E,5Z,7S,8E,13E,15S,17R,18R)-7,15,17,18-tetrahydroxy-5,13-bis(2-methoxy-2-oxoethylidene)-10,10-dimethyl-11-oxononadeca-2,8-dienoyl-[BryC PKS] <=> CO2 + 2 S-Adenosyl-homocysteine + H+ + a holo [BryP acyl-carrier protein] + a 4-[(4Z)-4-(2-methoxy-2-oxoethylidene)-6-[(1E,6E)-8-methoxy-3,3-dimethyl-4,8-dioxo-6-[(2S,4R,5R)-2,4,5-trihydroxyhexyl]octa-1,6-dien-1-yl]oxan-2-yl]-2,2-dimethyl-3-oxobutanoyl-[BryC PKS] (rxn57765)
a CcmH protein with an internal disulfide bridge (cpd48858): formula C10H13N4O4R4S2, charge 1; SMILES *[NH2+]C1CSSCC(C(*)=O)NC(=O)C(*)NC(=O)C(*)NC1=O; MetaCyc Oxidized-CcmH-Proteins; reaction: an apo-[c-type cytochrome]--CcmH disulfide <=> Apocytochromes-c + a CcmH protein with an internal disulfide bridge (rxn57693)
an oxidized hydrogenase (cpd48862): MetaCyc Oxidized-Hydrogenases; reaction: Formate + an oxidized hydrogenase <=> CO2 + a reduced hydrogenase (rxn57710)
a holo [PedN acyl-carrier protein] (cpd48877): formula C14H26N3O8PR2S, charge 0; SMILES *[NH2+][C@@H](COP(=O)([O-])OCC(C)(C)[C@@H](O)C(=O)NCCC(=O)NCCS)C(*)=O; MetaCyc PedN-ACP; reaction: Malonyl-CoA + a holo [PedN acyl-carrier protein] <=> CoA (rxn58046)
a peptide with an internal L-arginine (cpd48878): formula C10H18N6O3R4, charge 2; SMILES *[NH2+][C@@H](*)C(=O)N[C@@H](CCC[NH+]=C(N)N)C(=O)N[C@@H](*)C(*)=O; MetaCyc Peptide-with-internal-arginine; reaction: H2O + a peptide with an internal L-arginine <=> N-Terminal amino acid + Protein-C-terminal-L-Arginine (rxn58146)
a polynucleotide without a 3'-phosphate (cpd48882): formula C15H19O16P3R7, charge -3; SMILES *OP(=O)([O-])OC[C@H]1O[C@@H](*)[C@H](*)[C@@H]1OP(=O)([O-])OC[C@H]1O[C@@H](*)[C@H](*)[C@@H]1OP(=O)([O-])OC[C@H]1O[C@@H](*)[C@H](*)[C@@H]1O; MetaCyc Polynucleotide-No-3P; reaction: H2O + 3-Phosphopolynucleotides <=> Phosphate + a polynucleotide without a 3'-phosphate (rxn60310)
a polynucleotide (cpd48883): formula C15H19O16P3R7, charge -3; SMILES *OP(=O)([O-])O[C@H]1[C@@H](*)[C@H](*)O[C@@H]1COP(=O)([O-])O[C@H]1[C@@H](*)[C@H](*)O[C@@H]1COP(=O)([O-])O[C@H]1[C@@H](*)[C@H](*)O[C@@H]1CO; MetaCyc Polynucleotides; reaction: H2O + a 5'-phospho-[polynucleotide] <=> Phosphate + a polynucleotide (rxn58306)
a protein aggregate (cpd48891): formula C4H5N2O3R4, charge 1; SMILES *[NH2+][C@@H](*)C(=O)N[C@@H](*)C(=O)O*; MetaCyc Protein-Aggregates; reaction: H2O + ATP + a protein aggregate <=> ADP + Phosphate + H+ + Caseins (rxn60068)
a [protein]-N6-acyl-L-lysine (cpd48892): formula C7H12N2O2R3, charge 1; SMILES *[NH2+][C@@H](CCCCNC(*)=O)C(*)=O; MetaCyc Protein-N6-acy-L-lysine; reaction: Acyl-[acyl-carrier protein] + Protein-L-lysine <=> ACP + a [protein]-N6-acyl-L-lysine (rxn57462)
a protein with LAXT carboxyl end attached to a pentaglycine cross-bridge of peptidoglycan (cpd48893): MetaCyc Protein-with-LAXTG-G5-peptidoglycan; reaction: H2O + CPD-12106 + a protein with LAXTG motif <=> Protein-With-N-Terminal-Gly + a protein with LAXT carboxyl end attached to a pentaglycine cross-bridge of peptidoglycan (rxn57760)
a protein with LAXTG motif (cpd48894): MetaCyc Protein-with-LAXTG-motif; reaction: H2O + CPD-12106 + a protein with LAXTG motif <=> Protein-With-N-Terminal-Gly + a protein with LAXT carboxyl end attached to a pentaglycine cross-bridge of peptidoglycan (rxn57760)
a protein with NPXTN motif (cpd48895): MetaCyc Protein-with-NPXTN-motif; reaction: H2O + CPD-12106 + a protein with NPXTN motif <=> CPD-12109 + Protein-With-N-Terminal-Asn (rxn58107)
1H-pyrrole-2-carbonyl-[CloN1 prolyl-carrier protein] (cpd48899): formula C19H29N4O9PR2S, charge 0; SMILES *[NH2+][C@@H](COP(=O)([O-])OCC(C)(C)[C@@H](O)C(=O)NCCC(=O)NCCSC(=O)c1ccc[nH]1)C(*)=O; MetaCyc Pyrrole-2-carbonyl-CloN1; reaction: Descarbamoylnovobiocin + 1H-pyrrole-2-carbonyl-[CloN1 prolyl-carrier protein] <=> 5'''-demethylclorobiocin + a holo-[CloN1 prolyl-carrier protein] (rxn57913)
a (3R)-3-hydroxyhexadecanoyl-[acp] (cpd48905): formula C27H51N2O9PRS, charge -2; SMILES *[NH2+][C@@H](COP(=O)([O-])OCC(C)(C)[C@@H](O)C(=O)NCCC(=O)NCCSC(=O)C[C@H](O)CCCCCCCCCCCCC)C(*)=O; synonyms a (3R)-3-hydroxyhexadecanoyl-[acyl-carrier protein]; a (3R)-3-hydroxypalmitoyl-ACP; a (3R)-3-hydroxypalmitoyl-[acyl-carrier protein]; a (R)-3-hydroxyhexadecanoyl-[acyl-carrier protein]; a (R)-3-hydroxypalmitoyl-[acyl-carrier protein]; MetaCyc R-3-HYDROXYPALMITOYL-ACP; reaction: UDP-N-acetylglucosamine + H+ + a (3R)-3-hydroxyhexadecanoyl-[acp] <=> ACP + UDP-3-O-[(3R)-3-hydroxyhexanoyl]-N-acetyl-alpha-D-glucosamine (rxn57612)
a (3R)-3-isocyanyl-fatty acyl-[acp] (cpd48907): formula C18H27N4O9PR3S, charge -1; SMILES *N[C@@H](COP(=O)([O-])OCC(C)(C)[C@@H](O)C(=O)NCCC(=O)NCCSC(=O)C[C@@H](*)[N+]#[C-])C(*)=O; MetaCyc R-3-Isocyanyl-Fattyacyl-ACP; reaction: 2 NADPH + an L-lysyl-[L-lysyl-carrier protein] + 2 a (3R)-3-isocyanyl-fatty acyl-[acp] <=> 2 NADP + 2 ACP + an isonitrile lipopeptide + a holo-[L-lysyl-carrier protein] (rxn58150)
a (3R)-3-isocyanobutanoyl-[acp] (cpd48908): formula C16H27N3O8PRS, charge -2; SMILES *N[C@@H](COP(=O)([O-])OCC(C)(C)[C@@H](O)C(=O)NCCC(=O)NCCSC(=O)C[C@@H](C)[N+]#[C-])C(*)=O; MetaCyc R-3-Isocyanylbutanoyl-ACP; reaction: 2 NADPH + an L-lysyl-[L-lysyl-carrier protein] + 2 a (3R)-3-isocyanobutanoyl-[acp] <=> 2 NADP + 2 ACP + (3R)-N-[(2S)-1-hydroxy-6-[(3R)-3-isocyanobutanamido]hexan-2-yl]-3-isocyanobutanamide + a holo-[L-lysyl-carrier protein] (rxn58045)
a holo-[RedQ acyl-carrier protein] (cpd48924): formula C14H26N3O8PR2S, charge 0; SMILES *[NH2+][C@@H](COP(=O)([O-])OCC(C)(C)[C@@H](O)C(=O)NCCC(=O)NCCS)C(*)=O; MetaCyc RedQ-ACP; reaction: Malonyl-acyl-carrierprotein- + a dodecanoyl-[RedQ acyl-carrier protein] <=> CO2 + 3-oxotetradecanoyl-acp + a holo-[RedQ acyl-carrier protein] (rxn58105)
a CcmH protein with reduced cysteine residues (cpd48928): formula C10H15N4O4R4S2, charge 1; SMILES *[NH2+]C(CS)C(=O)NC(*)C(=O)NC(*)C(=O)NC(CS)C(*)=O; MetaCyc Reduced-CcmH-Proteins; reaction: a CcmH-CcmG disulfide <=> a CcmG protein with an internal disulfide bridge + a CcmH protein with reduced cysteine residues (rxn57636)
a reduced hydrogenase (cpd48934): MetaCyc Reduced-Hydrogenases; reaction: Formate + an oxidized hydrogenase <=> CO2 + a reduced hydrogenase (rxn57710)
S-adenosyl-L-methionyl-[ClbH non-ribosomal peptide synthase] (cpd48939): formula C29H48N9O12PR2S2, charge 2; SMILES *[NH2+][C@@H](COP(=O)([O-])OCC(C)(C)[C@@H](O)C(=O)NCCC(=O)NCCSC(=O)[C@@H]([NH3+])CC[S@+](C)C[C@H]1O[C@@H](n2cnc3c(N)ncnc32)[C@H](O)[C@@H]1O)C(*)=O; MetaCyc SAM-ClbH-NRPS; reaction: myristoyl-D-asparaginyl-butan-2-aminyl-malonyl-[ClbC polyketide synthase] + S-adenosyl-L-methionyl-[ClbH non-ribosomal peptide synthase] <=> H+ + myristoyl-D-asparaginyl-butan-2-aminyl-malonyl-SAM-[ClbH non-ribosomal peptide synthase] + a holo [ClbB polyketide synthase] (rxn57866)
7-(3-amino-5-hydroxyphenyl)-7-hydroxy-2,6-dimethyl-3,5-dioxoheptanoyl-[ansamycin PKS] (cpd48957): formula C29H43N4O13PR2S, charge 0; SMILES *[NH2+][C@@H](COP(=O)([O-])OCC(C)(C)[C@@H](O)C(=O)NCCC(=O)NCCSC(=O)C(C)C(=O)CC(=O)C(C)C(O)c1cc(N)cc(O)c1)C(*)=O; MetaCyc Tetraketide-Ansamycin-PKS; reaction: NADPH + O2 + H+ + 7-(3-amino-5-hydroxyphenyl)-7-hydroxy-2,6-dimethyl-3,5-dioxoheptanoyl-[ansamycin PKS] <=> H2O + NADP + 7-(3-amino-2,5-dihydroxyphenyl)-7-hydroxy-2,6-dimethyl-3,5-dioxoheptanoyl-[ansaycin PKS] (rxn57434)
7-(3-amino-2,5-dihydroxyphenyl)-7-hydroxy-2,6-dimethyl-3,5-dioxoheptanoyl-[ansaycin PKS] (cpd48960): formula C29H43N4O14PR2S, charge 0; SMILES *[NH2+][C@@H](COP(=O)([O-])OCC(C)(C)[C@@H](O)C(=O)NCCC(=O)NCCSC(=O)C(C)C(=O)CC(=O)C(C)C(O)c1cc(O)cc(N)c1O)C(*)=O; MetaCyc Tetraketide-OH-Ansamycin-PKS; reaction: NADPH + O2 + H+ + 7-(3-amino-5-hydroxyphenyl)-7-hydroxy-2,6-dimethyl-3,5-dioxoheptanoyl-[ansamycin PKS] <=> H2O + NADP + 7-(3-amino-2,5-dihydroxyphenyl)-7-hydroxy-2,6-dimethyl-3,5-dioxoheptanoyl-[ansaycin PKS] (rxn57434)
tyrosinated alpha-tubulin (cpd48976): formula C21H24N4O10R2, charge -2; SMILES *[NH2+][C@@H](*)C(=O)N[C@@H](CCC(=O)[O-])C(=O)N[C@@H](CCC(=O)[O-])C(=O)N[C@@H](Cc1ccc(O)cc1)C(=O)[O-]; MetaCyc Tyrosinated-alpha-tubulins; reaction: ATP + L-Tyrosine + Detyrosinated alpha-tubulin <=> ADP + Phosphate + H+ + tyrosinated alpha-tubulin (rxn57736)
a protein that ends with an XCXC sequence (cpd48981): formula C12H17N5O6R4S2, charge 0; SMILES *[NH2+][C@@H](*)C(=O)N[C@@H](*)C(=O)N[C@@H](CS)C(=O)N[C@@H](*)C(=O)N[C@@H](CS)C(=O)[O-]; MetaCyc XCXC-proteins; reaction: 2 Geranylgeranyl diphosphate + a protein that ends with an XCXC sequence <=> 2 PPi (rxn60004)
a protein that ends with an XXCC sequence (cpd48982): formula C12H17N5O6R4S2, charge 0; SMILES *[NH2+][C@@H](*)C(=O)N[C@@H](*)C(=O)N[C@@H](*)C(=O)N[C@@H](CS)C(=O)N[C@@H](CS)C(=O)[O-]; MetaCyc XXCC-proteins; reaction: 2 Geranylgeranyl diphosphate + a protein that ends with an XXCC sequence <=> 2 PPi (rxn59117)
a 5'-alpha-deoxyadenosine-5-phosphate-[DNA] (cpd48984): formula C15H18N5O14P3R2, charge -4; SMILES *OP(=O)([O-])O[C@H]1C[C@H](*)O[C@@H]1COP(=O)([O-])O[C@H]1C[C@H](n2cnc3c(N)ncnc32)O[C@@H]1COP(=O)([O-])[O-]; MetaCyc a-5-alpha-deoxyadenosine-5-phosphate-DNA; reaction: H2O + an alpha-deoxyadenosine in DNA <=> H+ + 3-Hydroxy-Terminated-DNAs + a 5'-alpha-deoxyadenosine-5-phosphate-[DNA] (rxn59637)